Signaling by alpha-MSH mediated by MC4R receptor via G-alpha-s (activatory)_Food intake (Human)
Organism: Homo sapiens
Type: Gene Ontology causal activity model

Activities in causal order:
1. receptor ligand activity, enabled by POMC [direct assay: PMID 8392067]
   input: MC4R [PMID 8392067]
   occurs in: extracellular region [PMID 8392067]
   part of: adenylate cyclase-activating G protein-coupled receptor signaling pathway (part of negative regulation of appetite) [PMID 8392067]
   directly positively regulates (+) step 2 (MC4R melanocyte-stimulating hormone receptor activity) [direct assay: PMID 8463333]

2. melanocyte-stimulating hormone receptor activity, enabled by MC4R [direct assay: PMID 33858992]
   input: GNAS [PMID 33858992]
   occurs in: non-motile cilium membrane [PMID 29311635]
   part of: adenylate cyclase-activating G protein-coupled receptor signaling pathway (part of negative regulation of appetite) [PMID 33858992]
   directly positively regulates (+) step 3 (GNAS G protein activity) [direct assay: PMID 8463333]

3. G protein activity, enabled by GNAS [direct assay: PMID 17110384]
   occurs in: cytoplasmic side of plasma membrane [PMID 12135370]
   part of: adenylate cyclase-activating G protein-coupled receptor signaling pathway [PMID 17110384]
   directly positively regulates (+) step 4 (ADCY3 adenylate cyclase activity) [direct assay: PMID 17110384]

4. adenylate cyclase activity, enabled by ADCY3 [sequence similarity: GO_REF:0000024]
   occurs in: non-motile cilium membrane [PMID 29311635]
   output: 3',5'-cyclic AMP [PMID 17916776, PMID 23842570]
   part of: adenylate cyclase-activating G protein-coupled receptor signaling pathway [GO_REF:0000024]

Gene products: ADCY3, GNAS, MC4R, POMC